# TCOF1 (treacle ribosome biogenesis factor 1)

Organism: Homo sapiens
Source: PhosphoSitePlus regulatory sites

Modified sites with a known effect (2):
- T210 phosphorylation: TSSSSDEtDVEGKPS | function: molecular association, regulation | protein binding: NBS1 (induced) | note: downregulation of rRNA transcription due to the interaction with NBS1 in response to DNA damage. | PMID 25064736
- S1199 phosphorylation: EDDVVAPsQSLLSGY | function: molecular association, regulation; intracellular localization | protein binding: NBS1 (induced) | note: nucleolar localization | PMID 25512513

Protein type: Nucleolus; RNA-binding; Transcription, coactivator/corepressor
UniProt: Q13428
